biliverdin reductase / flavin reductase
KEGG ortholog K05901
Symbol: BLVRB
EC: 1.3.1.24, 1.5.1.30

## Reactions catalysed
  Bilirubin + NAD+ <=> Biliverdin + NADH + H+ (R02391)
  Bilirubin + NADP+ <=> Biliverdin + NADPH + H+ (R02393)
  Reduced riboflavin + NADP+ <=> Riboflavin + NADPH + H+ (R05707)
  FAD + NADPH + H+ <=> FADH2 + NADP+ (R09520)

## Pathways
  Riboflavin metabolism (map00740)
  Porphyrin metabolism (map00860)
  Metabolic pathways (map01100)
  Biosynthesis of secondary metabolites (map01110)

## Functional classification
  Enzymes > 1. Oxidoreductases > 1.3  Acting on the CH-CH group of donors > 1.3.1  With NAD+ or NADP+ as acceptor > 1.3.1.24  biliverdin reductase
  Enzymes > 1. Oxidoreductases > 1.5  Acting on the CH-NH group of donors > 1.5.1  With NAD+ or NADP+ as acceptor > 1.5.1.30  flavin reductase (NADPH)

## Genes in model organisms
  Homo sapiens (human): BLVRB
  Mus musculus (house mouse): Blvrb
  Drosophila melanogaster (fruit fly): CG9471
  Rattus norvegicus (rat): Blvrb
  Danio rerio (zebrafish): blvrb

## Cross-references
  GO: 0004074 0042602

## References
  Cunningham O et al. Initial-rate kinetics of the flavin reductase reaction catalysed by human biliverdin-IXbeta reductase (BVR-B). Biochem J 345 Pt 2:393-9 (2000) doi:10.1042/bj3450393
